A compound

[Properties]
- Formula: C21H21N2O5S. Na
- Exact mass: 436.1069
- Mol weight: 436.4566

The compound described above: Nafcillin sodium
KEGG compound C08124

[Cross-references]
- CAS: 985-16-0
- PubChem: 10324
- ChEBI: 7448
- NIKKAJI: J298.584E
